A mathematical model


Rules and equations
- d(V_membrane)/dt = -(i_tot + i_stim)
- d(m)/dt = (m_infinity - m) / tau_m
- d(h)/dt = (h_infinity - h) / tau_h
- d(j)/dt = (j_infinity - j) / tau_j
- d(m_L)/dt = (m_L_infinity - m_L) / tau_m_L
- d(h_L)/dt = (h_L_infinity - h_L) / tau_h_L
- d(d)/dt = (d_infinity - d) / tau_d
- d(f)/dt = (f_infinity - f) / tau_f
- d(f2)/dt = (f2_infinity - f2) / tau_f2
- d(f_Ca)/dt = (f_Ca_infinity - f_Ca) / tau_f_Ca
- d(f_Ca2)/dt = (f_Ca2_infinity - f_Ca2) / tau_f_Ca2
- d(b)/dt = (b_infinity - b) / tau_b
- d(g)/dt = (g_infinity - g) / tau_g
- d(a_i_to_1_a_gate)/dt = (a_infinity_i_to_1_a_gate - a_i_to_1_a_gate) / tau_a_i_to_1_a_gate
- d(i)/dt = (i_infinity - i) / tau_i
- d(i2)/dt = (i2_infinity - i2) / tau_i2
- d(xr)/dt = (xr_infinity - xr) / tau_xr
- d(xs1)/dt = (xs1_infinity - xs1) / tau_xs1
- d(xs2)/dt = (xs2_infinity - xs2) / tau_xs2
- d(a_i_to_2_a_gate)/dt = (a_infinity_i_to_2_a_gate - a_i_to_2_a_gate) / tau_a_i_to_2_a_gate
- d(Na_i)/dt = (-Cm) * (i_Na + i_Na_L + i_Na_b + 3 * i_NaK + 3 * i_NaCa) * a_cap / (Vol_myo * F) + CT_Na_Cl
- d(K_i)/dt = (-Cm) * (i_to_1 + i_K1 + i_Kr + i_Ks + i_K_p + i_K_b - 2 * i_NaK) * a_cap / (Vol_myo * F) + CT_K_Cl
- d(Cl_i)/dt = (-Cm) * (i_to_2 + i_Cl_b) * a_cap / (Vol_myo * F) + CT_Na_Cl + CT_K_Cl
- d(Ca_i)/dt = (-b_myo) * (Cm * (i_Ca_b + i_Ca_p - 2 * i_NaCa) * a_cap / (2 * Vol_myo * F) + (q_up - q_leak) * Vol_nsr / Vol_myo - q_diff * Vol_ss / Vol_myo)
- d(Ca_MK_trap)/dt = alpha_Ca_MK * Ca_MK_bound * (Ca_MK_bound + Ca_MK_trap) - beta_Ca_MK * Ca_MK_trap
- d(Ca_NSR)/dt = q_up - (q_leak + q_tr * Vol_jsr / Vol_nsr)
- d(Ca_JSR_Ca_JSR)/dt = (q_tr - q_rel) / (1 + CSQN_max * km_CSQN / (km_CSQN + Ca_JSR_Ca_JSR)^2)
- d(Ca_r_Ca_r)/dt = Ca_r_tot * ((-Cm) * i_Ca_L_i_Ca_L * a_cap / (Vol_ss * z_Ca * F) + q_rel * Vol_jsr / Vol_ss - q_diff)
- d(ri)/dt = (ri_infinity - ri) / tau_ri
- d(ro)/dt = (ro_infinity - ro) / tau_ro
- i_stim = {stim_amplitude if time >= stim_start and time <= stim_end; otherwise 0}
- i_Ca_T = g_Ca_T * b * g * (V_membrane - 50)
- i_to_1 = g_to_1 * a_i_to_1_a_gate * (0.8 * i + 0.2 * i2) * (V_membrane - E_K_equilibrium_potentials)
- E_Na = R * T / F * ln(Na_o / Na_i)
- E_K_equilibrium_potentials = R * T / F * ln(K_o / K_i)
- E_Ca = R * T / (2 * F) * ln(Ca_o / Ca_i)
- E_Cl = (-R) * T / F * ln(Cl_o / Cl_i)
- E_Ks = R * T / F * ln((K_o + r_NaK * Na_o) / (K_i + r_NaK * Na_i))
- i_Na = g_Na * m^3 * (0.8 * h + 0.2 * j) * (V_membrane - E_Na)
- alpha_m = 0.32 * (V_i_Na_m_gate + 47.13) / (1 - exp((-0.1) * (V_i_Na_m_gate + 47.13)))
- beta_m = 0.08 * exp((-V_i_Na_m_gate) / 11)
- m_infinity = alpha_m / (alpha_m + beta_m)
- tau_m = 1 / (alpha_m + beta_m)
- alpha_h = {0.135 * exp((V_i_Na_h_gate + 80) / (-6.8)) if V_i_Na_h_gate < -40; otherwise 0}
- beta_h = {3.56 * exp(0.079 * V_i_Na_h_gate) + 310000 * exp(0.35 * V_i_Na_h_gate) if V_i_Na_h_gate < -40; otherwise 1 / (0.13 * (1 + exp((V_i_Na_h_gate + 10.66) / (-11.1))))}
- h_infinity = alpha_h / (alpha_h + beta_h)
- tau_h = 1 / (alpha_h + beta_h)
- alpha_j = {((-127140) * exp(0.2444 * V_i_Na_j_gate) - 3.474e-05 * exp((-0.04391) * V_i_Na_j_gate)) * (V_i_Na_j_gate + 37.78) / (1 + exp(0.311 * (V_i_Na_j_gate + 79.23))) if V_i_Na_j_gate < -40; otherwise 0}
- beta_j = {0.1212 * exp((-0.01052) * V_i_Na_j_gate) / (1 + exp((-0.1378) * (V_i_Na_j_gate + 40.14))) if V_i_Na_j_gate < -40; otherwise 0.3 * exp((-2.535e-07) * V_i_Na_j_gate) / (1 + exp((-0.1) * (V_i_Na_j_gate + 32)))}
- j_infinity = 0.1 * alpha_j / (alpha_j + beta_j)
- tau_j = 0.1 / (alpha_j + beta_j)
- i_Na_L = g_Na_L * m_L^3 * h_L * (V_membrane - E_Na)
- alpha_m_L = 0.32 * (V_i_Na_L_m_L_gate + 47.13) / (1 - exp((-0.1) * (V_i_Na_L_m_L_gate + 47.13)))
- beta_m_L = 0.08 * exp((-V_i_Na_L_m_L_gate) / 11)
- m_L_infinity = alpha_m_L / (alpha_m_L + beta_m_L)
- tau_m_L = 1 / (alpha_m_L + beta_m_L)
- h_L_infinity = 1 / (1 + exp((V_i_Na_L_h_L_gate + 69) / 6.1))
- tau_h_L = 175 + 125 / (1 + exp((-(V_i_Na_L_h_L_gate + 25)) / 6))
- i_Ca_L_i_Ca_L = g_Ca_L * d * f * f2 * f_Ca * f_Ca2 * i_Ca_L_max
- i_Ca_L_max = 1 * p_Ca / Cm * z_Ca^2 * (V_membrane - 15) * F^2 / (R * T) * (gamma_Cai * Ca_r_Ca_r * exp(z_Ca * F * (V_membrane - 15) / (R * T)) - gamma_Cao * Ca_o) / (exp(z_Ca * F * (V_membrane - 15) / (R * T)) - 1)
- d_infinity = 1 / (1 + exp((-(V_i_Ca_L_d_gate - 4)) / 6.74))
- tau_d = 0.59 + 0.8 * exp(0.052 * (V_i_Ca_L_d_gate + 13)) / (1 + exp(0.132 * (V_i_Ca_L_d_gate + 13)))
- f_infinity = 1 / (1 + exp((V_i_Ca_L_f_gate + 18) / 10))
- tau_f = 4 + 0.005 * (V_i_Ca_L_f_gate - 2.5)^2
- f2_infinity = 1 / (1 + exp((V_i_Ca_L_f2_gate + 18) / 10))
- tau_f2 = 38 + 0.07 * (V_i_Ca_L_f2_gate - 18.6)^2
- f_Ca_infinity = 0.3 / (1 - i_Ca_L_i_Ca_L / 0.05) + 0.55 / (1 + Ca_r_i_Ca_L_f_Ca_gate / 0.003) + 0.15
- tau_f_Ca = 0.5 + 10 * 1 * Ca_MK_act_i_Ca_L_f_Ca_gate / (1 * Ca_MK_act_i_Ca_L_f_Ca_gate + km_Ca_MK_i_Ca_L_f_Ca_gate) + 1 / (1 + Ca_r_i_Ca_L_f_Ca_gate / 0.003)
- f_Ca2_infinity = 1 / (1 - i_Ca_L_i_Ca_L / 0.01)
- tau_f_Ca2 = 125 + 300 / (1 + exp((-i_Ca_L_i_Ca_L - 0.175) / 0.04))
- alpha_b = 1.068 * exp((V_i_Ca_T_b_gate + 16.3) / 30)
- beta_b = 1.068 * exp((-(V_i_Ca_T_b_gate + 16.3)) / 30)
- b_infinity = 1 / (1 + exp((-(V_i_Ca_T_b_gate + 33)) / 6.1))
- tau_b = 1 / (alpha_b + beta_b)
- alpha_g = 0.015 * exp((-(V_i_Ca_T_g_gate + 71.7)) / 83.3)
- beta_g = 0.015 * exp((V_i_Ca_T_g_gate + 71.7) / 15.4)
- g_infinity = 1 / (1 + exp((V_i_Ca_T_g_gate + 60) / 6.6))
- tau_g = 1 / (alpha_g + beta_g)
- alpha_a = 25 * exp((V_i_to_1_a_gate - 76) / 20) / (1 + exp((V_i_to_1_a_gate - 76) / 20))
- beta_a = 25 * exp((-(V_i_to_1_a_gate + 54)) / 20) / (1 + exp((-(V_i_to_1_a_gate + 54)) / 20))
- tau_a_i_to_1_a_gate = 1 / (alpha_a + beta_a)
- a_infinity_i_to_1_a_gate = alpha_a / (alpha_a + beta_a)
- alpha_i = 0.03 / (1 + exp((V_i_to_1_i_gate + 25) / 15))
- beta_i = 0.1 * exp((V_i_to_1_i_gate - 40) / 15) / (1 + exp((V_i_to_1_i_gate - 40) / 15))
- tau_i = 6 + 5 / (1 + exp((V_i_to_1_i_gate - 16.5) / 10))
- i_infinity = alpha_i / (alpha_i + beta_i)
- alpha_i2 = 0.00442 / (1 + exp((V_i_to_1_i2_gate + 26) / 15))
- beta_i2 = 0.05 * exp((V_i_to_1_i2_gate - 10) / 15) / (1 + exp((V_i_to_1_i2_gate - 10) / 15))
- tau_i2 = 21.5 + 30 / (1 + exp((V_i_to_1_i2_gate - 25) / 10))
- i2_infinity = alpha_i2 / (alpha_i2 + beta_i2)
- i_Kr = g_Kr * xr * rr_infinity * (V_membrane - E_K_equilibrium_potentials)
- g_Kr = 0.0400085 * sqrt(K_o / 5.4)
- rr_infinity = 1 / (1 + exp((V_membrane - 5.4) / 20.4))
- tau_xr = 900 / (1 + exp(V_i_Kr_xr_gate / 5)) + 100
- xr_infinity = 1 / (1 + exp((-(V_i_Kr_xr_gate + 0.085)) / 12.25))
- i_Ks = g_Ks * xs1 * xs2 * (V_membrane - E_Ks)
- g_Ks = 0.0525813 * (1 + 0.6 / (1 + (3.8e-05 / Ca_i)^1.4))
- tau_xs1 = 1 / (7.61e-05 * (V_i_Ks_xs1_gate + 44.6) / (1 - exp((-9.97) * (V_i_Ks_xs1_gate + 44.6))) + 0.00036 * (V_i_Ks_xs1_gate - 0.55) / (exp(0.128 * (V_i_Ks_xs1_gate - 0.55)) - 1))
- xs1_infinity = 1 / (1 + exp((-(V_i_Ks_xs1_gate - 9)) / 13.7))
- tau_xs2 = 2 * 1 / (7.61e-05 * (V_i_Ks_xs2_gate + 44.6) / (1 - exp((-9.97) * (V_i_Ks_xs2_gate + 44.6))) + 0.00036 * (V_i_Ks_xs2_gate - 0.55) / (exp(0.128 * (V_i_Ks_xs2_gate - 0.55)) - 1))
- xs2_infinity = 1 / (1 + exp((-(V_i_Ks_xs2_gate - 9)) / 13.7))
- i_K1 = (g_K1 * xK1 + 0.004) * (V_membrane - E_K_equilibrium_potentials)
- g_K1 = 0.25 * sqrt(K_o / 5.4)
- xK1 = alpha_xK1 / (alpha_xK1 + beta_xK1)
- beta_xK1 = (0.49124 * exp(0.08032 * (V_i_K1_xK1_gate + 5.476 - E_K_i_K1_xK1_gate)) + exp(0.06175 * (V_i_K1_xK1_gate - (594.31 + E_K_i_K1_xK1_gate)))) / (1 + exp((-0.5143) * (V_i_K1_xK1_gate + 4.753 - E_K_i_K1_xK1_gate)))
- alpha_xK1 = 1.02 / (1 + exp(0.2385 * (V_i_K1_xK1_gate - (E_K_i_K1_xK1_gate + 59.215))))
- i_K_p = g_K_p * kp * (V_membrane - E_K_equilibrium_potentials)
- kp = 1 / (1 + exp((7.488 - V_membrane) / 5.98))
- i_to_2 = 20 * i_to_2_max * a_i_to_2_a_gate
- i_to_2_max = 1 * p_Cl / Cm * z_Cl^2 * V_membrane * F^2 / (R * T) * (Cl_i - Cl_o * exp((-z_Cl) * V_membrane * F / (R * T))) / (1 - exp((-z_Cl) * V_membrane * F / (R * T)))
- a_infinity_i_to_2_a_gate = 1 / (1 + km_to_2 / Ca_r_i_to_2_a_gate)
- tau_a_i_to_2_a_gate = 1
- i_NaCa = (X_NaCa * i_NaCa_max * Na_i^3 * Ca_o * exp(0.35 * F * V_membrane / (R * T)) - 1.5 * Na_o^3 * Ca_i * exp((-0.65) * F * V_membrane / (R * T))) / ((1 + (km_Ca_act / (1.5 * Ca_i))^2) * (1 + k_sat * exp((-0.65) * V_membrane * F / (R * T))) * (dNaCa_1 + dNaCa_2))
- dNaCa_1 = km_Ca_o * Na_i^3 + 1.5 * km_Na_o^3 * Ca_i + km_Na_i_1^3 * Ca_o * (1 + 1.5 * Ca_i / km_Ca_i)
- dNaCa_2 = km_Ca_i * Na_o^3 * (1 + Na_i / km_Na_i_1) + Na_i^3 * Ca_o + 1.5 * Na_o^3 * Ca_i
- i_NaK = g_NaK * f_NaK * 1 / (1 + (km_Na_i_2 / Na_i)^2) * K_o / (K_o + km_K_o)
- f_NaK = 1 / (1 + 0.1245 * exp((-0.1) * F * V_membrane / (R * T)) + 0.0365 * sigma * exp((-F) * V_membrane / (R * T)))
- sigma = 1 / 7 * (exp(Na_o / 67.3) - 1)
- i_Ca_p = i_Ca_p_max * Ca_i / (km_Ca_p + Ca_i)
- CT_K_Cl = CT_K_Cl_max * (E_K_equilibrium_potentials - E_Cl) / (E_K_equilibrium_potentials + 87.8251 - E_Cl)
- CT_Na_Cl = CT_Na_Cl_max * (E_Na - E_Cl)^4 / ((E_Na - E_Cl)^4 + 87.8251^4)
- i_Na_b = g_Na_b * (V_membrane - E_Na)
- i_K_b = g_K_b * (V_membrane - E_K_equilibrium_potentials)
- i_Cl_b = g_Cl_b * (V_membrane - E_Cl)
- i_Ca_b = 1 * p_Ca_b / Cm * z_Ca^2 * V_membrane * F^2 / (R * T) * (gamma_Cai * Ca_i * exp(z_Ca * V_membrane * F / (R * T)) - gamma_Cao * Ca_o) / (exp(z_Ca * V_membrane * F / (R * T)) - 1)
- CMDN = 2 * CMDN_max * Ca_i / (Ca_i + km_CMDN)^2
- TRPN = 2 * TRPN_max * Ca_i / (Ca_i + km_TRPN)^2
- b_myo = 1 / (1 + TRPN + CMDN)
- Ca_MK_act_Ca_MK_act = Ca_MK_bound + Ca_MK_trap
- Ca_MK_bound = Ca_MK_0 * (1 - Ca_MK_trap) / (1 + km_Ca_MK_Ca_MK_act / Ca_r_Ca_r)
- q_diff = (Ca_r_Ca_r - Ca_i) / tau_ss
- b_SL = 2 * b_SL_max * Ca_r_Ca_r / (Ca_r_Ca_r + km_b_SL)^2
- b_SR = 2 * b_SR_max * Ca_r_Ca_r / (Ca_r_Ca_r + km_b_SR)^2
- Ca_r_tot = 1 / (1 + b_SR + b_SL)
- q_rel = g_rel * ro * ri * (Ca_JSR_Ca_JSR - Ca_r_Ca_r)
- g_rel = 3000 * vg
- vg = 1 / (1 + exp((g_Ca_L * i_Ca_L_max + 13) / 5))
- tau_ri = (350 - tau_Ca_MK) / (1 + exp((Ca_r_q_rel_ri_gate - 0.003 + 0.003 * Ca_fac) / 0.0002)) + 3 + tau_Ca_MK
- ri_infinity = 1 / (1 + exp((Ca_r_q_rel_ri_gate - 0.0004 + 0.002 * Ca_fac) / 2.5e-05))
- Ca_fac = 1 / (1 + exp((i_Ca_L_q_rel_ri_gate + 0.05) / 0.015))
- tau_Ca_MK = tau_Ca_MK_max * 1 * Ca_MK_act_q_rel_ri_gate / (km_Ca_MK_q_rel_ri_gate + 1 * Ca_MK_act_q_rel_ri_gate)
- ro_infinity = ro_infinity_JSR * i_Ca_L_q_rel_ro_gate^2 / (i_Ca_L_q_rel_ro_gate^2 + 1)
- ro_infinity_JSR = Ca_JSR_q_rel_ro_gate^1.9 / (Ca_JSR_q_rel_ro_gate^1.9 + (49.28 * Ca_r_q_rel_ro_gate / (Ca_r_q_rel_ro_gate + 0.0028))^1.9)
- q_leak = q_leak_max * Ca_NSR / NSR_max
- q_up = X_q_up * (dq_up_Ca_MK + 1) * q_up_max * Ca_i / (Ca_i + km_up - dkm_plb)
- dq_up_Ca_MK = dq_up_Ca_MK_max * Ca_MK_act_Ca_MK_act * 1 / (km_Ca_MK_Ca_MK_act + Ca_MK_act_Ca_MK_act * 1)
- dkm_plb = dkm_plb_max * Ca_MK_act_Ca_MK_act * 1 / (km_Ca_MK_Ca_MK_act + Ca_MK_act_Ca_MK_act * 1)
- q_tr = (Ca_NSR - Ca_JSR_Ca_JSR) / tau_tr
- a_geo = 2 * 3.14 * radius^2 + 2 * 3.14 * radius * length
- a_cap = rcg * a_geo
- Vol_myo = Vol_cell * 0.68
- Vol_nsr = Vol_cell * 0.0552
- Vol_jsr = Vol_cell * 0.0048
- Vol_ss = Vol_cell * 0.02
- i_tot = i_Na + i_Na_L + i_Ca_L_i_Ca_L + i_Ca_T + i_to_1 + i_to_2 + i_Kr + i_Ks + i_K1 + i_NaCa + i_NaK + i_Na_b + i_K_b + i_Ca_b + i_Cl_b + i_Ca_p + i_K_p

Parameters
V_membrane (V) = -83.4381; stim_start = 0; stim_end = 1; stim_amplitude = -80; r_NaK = 0.01833; g_Na = 8; m = 0.00200339; V_i_Na_m_gate (V); time_i_Na_m_gate (time); h = 0.978639; V_i_Na_h_gate (V); time_i_Na_h_gate (time)
j = 0.0986645; V_i_Na_j_gate (V); time_i_Na_j_gate (time); g_Na_L = 0.037375; m_L = 0.00200339; V_i_Na_L_m_L_gate (V); time_i_Na_L_m_L_gate (time); h_L = 0.894697; V_i_Na_L_h_L_gate (V); time_i_Na_L_h_L_gate (time); g_Ca_L = 0.339233; p_Ca = 0.000243
d = 2.32222e-06; V_i_Ca_L_d_gate (V); time_i_Ca_L_d_gate (time); f = 0.998561; V_i_Ca_L_f_gate (V); time_i_Ca_L_f_gate (time); f2 = 0.817344; V_i_Ca_L_f2_gate (V); time_i_Ca_L_f2_gate (time); f_Ca = 0.961055; Ca_r_i_Ca_L_f_Ca_gate (Ca_r); Ca_MK_act_i_Ca_L_f_Ca_gate (Ca_MK_act)
km_Ca_MK_i_Ca_L_f_Ca_gate (km_Ca_MK); time_i_Ca_L_f_Ca_gate (time); f_Ca2 = 0.868691; time_i_Ca_L_f_Ca2_gate (time); g_Ca_T = 0.13; b = 0.000256394; V_i_Ca_T_b_gate (V); time_i_Ca_T_b_gate (time); g = 0.972043; V_i_Ca_T_g_gate (V); time_i_Ca_T_g_gate (time); g_to_1 = 0.141359
a_i_to_1_a_gate (a) = 0.000423873; V_i_to_1_a_gate (V); time_i_to_1_a_gate (time); i = 0.999094; V_i_to_1_i_gate (V); time_i_to_1_i_gate (time); i2 = 0.977737; V_i_to_1_i2_gate (V); time_i_to_1_i2_gate (time); xr = 0.0708494; V_i_Kr_xr_gate (V); time_i_Kr_xr_gate (time)
xs1 = 0.00117377; V_i_Ks_xs1_gate (V); time_i_Ks_xs1_gate (time); xs2 = 0.00117944; V_i_Ks_xs2_gate (V); time_i_Ks_xs2_gate (time); V_i_K1_xK1_gate (V); E_K_i_K1_xK1_gate (E_K); g_K_p = 0.00276; p_Cl = 4e-07; z_Cl = -1; a_i_to_2_a_gate (a) = 0.00149094
km_to_2 = 0.1502; Ca_r_i_to_2_a_gate (Ca_r); time_i_to_2_a_gate (time); X_NaCa = 0.4; i_NaCa_max = 4.5; km_Na_i_1 = 12.3; km_Na_o = 87.5; km_Ca_i = 0.0036; km_Ca_o = 1.3; km_Ca_act = 0.000125; k_sat = 0.27; g_NaK = 0.61875
km_Na_i_2 = 10; km_K_o = 1.5; i_Ca_p_max = 0.0575; km_Ca_p = 0.0005; CT_K_Cl_max = 7.0756e-06; CT_Na_Cl_max = 9.8443e-06; g_Na_b = 0.0025; g_K_b = 0.005; p_Ca_b = 1.99508e-07; g_Cl_b = 0.000225; Na_i = 9.92716; Cl_i = 18.9047
K_i = 141.967; Ca_i = 0.000223554; km_TRPN = 0.0005; km_CMDN = 0.00238; TRPN_max = 0.07; CMDN_max = 0.05; km_Ca_MK_Ca_MK_act (km_Ca_MK) = 0.15; Ca_MK_trap = 8.78917e-06; alpha_Ca_MK = 0.05; beta_Ca_MK = 0.00068; Ca_MK_0 = 0.05; Ca_NSR = 1.21325
Ca_JSR_Ca_JSR (Ca_JSR) = 1.14331; CSQN_max = 10; km_CSQN = 0.8; Ca_r_Ca_r (Ca_r) = 0.000224181; km_b_SR = 0.00087; km_b_SL = 0.0087; b_SR_max = 0.047; b_SL_max = 1.124; tau_ss = 0.2; ri = 0.780287; tau_Ca_MK_max = 10; Ca_r_q_rel_ri_gate (Ca_r)
Ca_MK_act_q_rel_ri_gate (Ca_MK_act); km_Ca_MK_q_rel_ri_gate (km_Ca_MK); i_Ca_L_q_rel_ri_gate (i_Ca_L); time_q_rel_ri_gate (time); ro = 1.27857e-09; tau_ro = 3; Ca_r_q_rel_ro_gate (Ca_r); Ca_JSR_q_rel_ro_gate (Ca_JSR); i_Ca_L_q_rel_ro_gate (i_Ca_L); time_q_rel_ro_gate (time); q_leak_max = 0.004375; NSR_max = 15
X_q_up = 0.5; q_up_max = 0.004375; dq_up_Ca_MK_max = 0.75; dkm_plb_max = 0.00017; km_up = 0.00092; tau_tr = 120; Na_o = 140; Ca_o = 1.8; K_o = 5.4; Cl_o = 100; R = 8314; T = 310
F = 96485; z_Ca = 2; gamma_Cai = 1; gamma_Cao = 0.341; Vol_cell = 0.3454; radius = 0.0011; length = 0.01; rcg = 2; Cm = 1

This is Aslanidi2009_caninePVJ (BioModels MODEL1006230065).

Publication: PMID 19580741

This a model from the article:
Optimal velocity and safety of discontinuous conduction through the heterogeneous Purkinje-ventricular junction.
Aslanidi OV, Stewart P, Boyett MR, Zhang H. Biophys J 2009 Jul 8;97(1):20-39 19580741 ,
Abstract:
Slow and discontinuous wave conduction through nonuniform junctions in cardiac tissues is generally considered unsafe and proarrythmogenic. However, the relationships between tissue structure, wave conduction velocity, and safety at such junctions are unknown. We have developed a structurally and electrophysiologically detailed model of the canine Purkinje-ventricular junction (PVJ) and varied its heterogeneity parameters to determine such relationships. We show that neither very fast nor very slow conduction is safe, and there exists an optimal velocity that provides the maximum safety factor for conduction through the junction. The resultant conduction time delay across the PVJ is a natural consequence of the electrophysiological and morphological differences between the Purkinje fiber and ventricular tissue. The delay allows the PVJ to accumulate and pass sufficient charge to excite the adjacent ventricular tissue, but is not long enough for the source-to-load mismatch at the junction to be enhanced over time. The observed relationships between the conduction velocity and safety factor can provide new insights into optimal conditions for wave propagation through nonuniform junctions between various cardiac tissues.
This model was taken from the CellML repository and automatically converted to SBML.
The original model was: Aslanidi OV, Stewart P, Boyett MR, Zhang H. (2009) - version=1.0
The original CellML model was created by:
Catherine Lloyd
The University of Auckland